ASB10: pathway-derived functional interactions
Reactome functional interaction network. Organism: Homo sapiens.

- ASB10 is acted on by [catalysis] COPS2, COPS3, COPS4, COPS5, COPS6, COPS7A, COPS7B, COPS8, GPS1.
- ASB10 is functionally linked, without direction, to [same complex, shared input] CAND1, CCDC22, COMMD1, DCUN1D1, NEDD8, UBE2F.
- ASB10 is functionally linked, without direction, to [same complex] CUL5, ELOB, ELOC, RNF7.